Organism: Bos taurus
Type: enzyme
EC: 6.3.5.1
General function: Coenzyme transport and metabolism
Specific function: ATP + deamido-NAD(+) + L-glutamine + H(2)O = AMP + diphosphate + NAD(+) + L-glutamate

Reactions:
Nicotinic acid adenine dinucleotide + Adenosine triphosphate + Water + L-Glutamine => NAD + Adenosine monophosphate + Pyrophosphate + L-Glutamic acid

Associated metabolites:
L-Glutamic acid; Pyrophosphate; L-Glutamine; NAD

Pathways:
Cofactor biosynthesis; Glutamate Metabolism (SMP0087169); NAD(+) biosynthesis; NAD(+) from deamido-NAD(+) (L-Gln route): step 1/1; Nicotinate and Nicotinamide Metabolism (SMP0087241)

Protein: Glutamine-dependent NAD(+) synthetase (gene NADSYN1, UniProt Q3ZBF0, BMDBP00852)